Organism: Homo sapiens

Regulation collected from pathway and interaction resources:
hsa-miR-143 targets the mRNA of [this gene product] [miRTarBase; PMID 37815745]

Intercellular roles and location: cell surface, extracellular, intracellular, ligand, plasma membrane, plasma membrane transmembrane, secreted, transmembrane, transmembrane predicted

Target: FNDC5
Identifier: Q8NAU1
Protein name: Fibronectin type III domain-containing protein 5